N-(cyanomethyl)-4-[2-[4-(4-morpholinyl)anilino]-4-pyrimidinyl]benzamide
Type: chemical
Organism: Homo sapiens
Identifier: CHEBI:91407

Targets:
1. N-(cyanomethyl)-4-[2-[4-(4-morpholinyl)anilino]-4-pyrimidinyl]benzamide (chemical) down-regulates JAK1 by chemical inhibition. Other
2. N-(cyanomethyl)-4-[2-[4-(4-morpholinyl)anilino]-4-pyrimidinyl]benzamide (chemical) down-regulates JAK2 by chemical inhibition. Other